hypothetical protein of bacteriophage Pf1 (PA0725)

Organism: Pseudomonas aeruginosa PAO1
Location: Cytoplasmic Membrane